Slc13a5 (MGI:MGI:3037150)
GO-CAM causal activity model. Organism: Mus musculus.

Annotated activities:
- Slc13a5 has citrate transmembrane transporter activity [direct assay: PMID 14656221]
- Slc13a5 acts causally upstream of or within succinate transport [direct assay: PMID 14656221]
- Slc13a5 acts causally upstream of or within citrate transport [direct assay: PMID 14656221]
- Slc13a5 acts causally upstream of or within tricarboxylic acid transport [direct assay: PMID 14656221]
- Slc13a5 has succinate transmembrane transporter activity [direct assay: PMID 14656221]
- Slc13a5 has tricarboxylic acid transmembrane transporter activity [direct assay: PMID 14656221]
Other statements:
- Slc13a5 (located in plasma membrane) [author statement supported by traceable reference: PMID 14656221]